# tRNA(Tyr)
Type: small molecule
Organism: Homo sapiens
Identifier: CHEBI:29182

Targets:
- tRNA(Tyr) (small molecule) up-regulates the quantity of Tyr-tRNA(Tyr) (small molecule) as its precursor. PMID 16429158